Organism: Methanoculleus marisnigri (strain ATCC 35101 / DSM 1498 / JR1)

Member: Bifunctional enzyme Fae/Hps, gene fae-hps (Memar_1085), UniProt A3CUG8, EC 4.2.1.147, 4.1.2.43
  5,6,7,8-tetrahydromethanopterin + formaldehyde = 5,10-methylenetetrahydromethanopterin + H2O [RHEA:24678]
  D-ribulose 5-phosphate + formaldehyde = D-arabino-hex-3-ulose 6-phosphate [RHEA:25201]
  Function: Catalyzes the condensation of formaldehyde with tetrahydromethanopterin (H(4)MPT) to 5,10-methylenetetrahydromethanopterin.
  Function: Catalyzes the reversible formation of ribulose-5-phosphate and formaldehyde from 3-hexulose-6-phosphate.
  Evidence for the pathway: by sequence model

Pathway: D-ribose 5-phosphate biosynthesis (carbohydrate biosynthesis) in Methanoculleus marisnigri (strain ATCC 35101 / DSM 1498 / JR1).
